LYVE1 (HGNC:14687)
Organism: Homo sapiens
Type: Gene Ontology causal activity model
Gene products: LYVE1

Activities:
1. cargo receptor activity, enabled by LYVE1 [mutant phenotype: PMID 32736525]
   occurs in: plasma membrane [PMID 32736525]
   part of: receptor-mediated endocytosis [PMID 32736525]